Organism: Staphylococcus carnosus subsp. carnosus TM300
Source: RegPrecise 3
Regulator type: RNA regulatory element
Size: 4 genes in 1 operons
Method: comparative genomics reconstruction; positions are relative to the first gene's start codon

Regulated operons:
- xpt-pbuX-guaB-guaA. Element: AGTAAATAATTTAAC... at -491 (score 66.8). Genes: xpt (Sca_0047): Xanthine phosphoribosyltransferase (EC 2.4.2.22); pbuX (Sca_0048): Xanthine permease; guaB (Sca_0049): Inosine-5'-monophosphate dehydrogenase (EC 1.1.1.205); guaA (Sca_0050): GMP synthase [glutamine-hydrolyzing] (EC 6.3.5.2).

Regulon: Purine regulon
Biological process: Purine metabolism
Effector: Adenine; Guanine
Regulator family: RF00167
Regulog: Purine - Staphylococcaceae
